Organism: Bos taurus
Type: enzyme
EC: 1.5.1.3
General function: Coenzyme transport and metabolism
Specific function: Key enzyme in folate metabolism. Contributes to the de novo mitochondrial thymidylate biosynthesis pathway. Catalyzes an essential reaction for de novo glycine and purine synthesis, and for DNA precursor synthesis. Binds its own mRNA and that of DHFR2 (By similarity).

Reactions
Tetrahydrofolic acid + NADP <=> Dihydrofolic acid + NADPH
Dihydrofolic acid + NADP <=> Folic acid + NADPH
7,8-Dihydroneopterin + NADPH <= NADP + Tetrahydrobiopterin + Water

Associated metabolites
NADP; NADPH; Dihydrofolic acid; Tetrahydrofolic acid

Pathways
5,6,7,8-tetrahydrofolate from 7,8-dihydrofolate: step 1/1; Cofactor biosynthesis; Tetrahydrofolate biosynthesis

Protein: Dihydrofolate reductase (gene DHFR, UniProt P00376, BMDBP00821)